NR2E1: innate immunity interactions
Curated in InnateDB. Organism: Homo sapiens.

ERBB2IP physically interacts with NR2E1 (physical interaction). peptide array, PMID 15123239; unspecified method, PMID 15123239